Organism: Homo sapiens

Receptors in cell-cell communication lists:
CXCR2 (C-X-C chemokine receptor type 2): listed by Kirouac 2010

Ligand: CXCL7 (pro-platelet basic protein / NAP-2)